MNXR202223: reaction in the MetaNetX namespace

Reaction: reduced [NADPH--hemoprotein reductase] (MNXM1090405) + 32-oxolanosterol (MNXM6859) + O2 (MNXM735438) = oxidized [NADPH--hemoprotein reductase] (MNXM1090406) + formate (MNXM39) + 4,4-dimethyl-5alpha-cholesta-8,14,24-trien-3beta-ol (MNXM726167) + H2O (WATER)
Not balanced or not checked.
Compounds:
- reduced [NADPH--hemoprotein reductase] (MNXM1090405; rheaG:11964)
- 32-oxolanosterol (MNXM6859; chebi:166681), C30H48O2, charge 0, SMILES CC(C)=CCC[C@@H](C)[C@H]1CC[C@@]2(C=O)C3=C(CC[C@]12C)[C@@]1(C)CC[C@H](O)C(C)(C)[C@@H]1CC3
- O2 (MNXM735438; chebi:15379), O2, charge 0, SMILES O=O
- oxidized [NADPH--hemoprotein reductase] (MNXM1090406; rheaG:11965)
- formate (MNXM39; chebi:15740), CHO2, charge -1, SMILES [H]C(=O)[O-]
- 4,4-dimethyl-5alpha-cholesta-8,14,24-trien-3beta-ol (MNXM726167; chebi:17813), C29H46O, charge 0, SMILES CC(C)=CCC[C@@H](C)[C@H]1CC=C2C3=C(CC[C@@]21C)[C@@]1(C)CC[C@H](O)C(C)(C)[C@@H]1CC3
- H2O (WATER; mnx:WATER), H2O, charge 0, SMILES [H]O[H]

The same reaction in each source database:
- Rhea 75111: 32-oxolanosterol + reduced [NADPH--hemoprotein reductase] + O2 = 4,4-dimethyl-5alpha-cholesta-8,14,24-trien-3beta-ol + formate + oxidized [NADPH--hemoprotein reductase] + H2O + 2 H(+)
